Caption: Proposed biosynthetic pathway of berkeleyacetals. (A) ber biosynthetic cluster in N. glarbra CGMCC 32286; (B) Hypothetical biosynthetic pathway of berkeleyacetals.
Paper: Activation of an unconventional meroterpenoid gene cluster in Neosartorya glabra leads to the production of new berkeleyacetals. Tao Zhang, et al. Acta Pharm Sin B. 2018 May;8(3):478-487. PMC5989830, Figure 7
Pathway figure: Proposed biosynthetic pathway of berkeleyacetals
